Pathway figure: Skin Color in Apple Fruit (Malus × domestica): Genetic and Epigenetic Insights
Paper: Skin Color in Apple Fruit (Malus × domestica): Genetic and Epigenetic Insights. Wuqian Wang, et al. Epigenomes. 2020 Sep;4(3):13. PMC8594686, F1

Caption: Diagrammatic representation of the flavonoid biosynthetic pathway in apples, according to Takos et al. []. PAL, Phe ammonia lyase; CHS, Chalcone synthase; CHI, chalcone isomerase; F3H, flavanone-3 b-hydroxylase; DFR, dihydroflavonol-4-reductase; LDOX, leucoanthocyanidin dioxygenase. UFGT, UDP-glycose: flavonoid-3-O-glycosyltransferase; FLS, flavonol synthase; GT, glycosyl transferase; LAR, leucoanthocyanidin reductase; ANR, anthocyanidin reductase.
